trim8a (ZFIN:ZDB-GENE-130107-1)
GO-CAM causal activity model. Organism: Danio rerio.

Other statements:
- trim8a (located in nucleus) [direct assay: PMID 23118857]